multiple organisms: enzymatic reactions outside pathways, EC 3.8

Source: MetaCyc

Reactions:
- H2O + a haloacetate <=> glycolate + a halide anion + H+ (EC 3.8.1.3; HALOACETATE-DEHALOGENASE-RXN)
   enzyme: fluoroacetate dehalogenase, gene not recorded
   enzyme: haloacetate dehalogenase [Burkholderia sp.], encoded by fac-dex
- β-hexachlorocyclohexane + H2O => 2,3,4,5,6-pentachlorocyclohexanol + chloride + H+ (EC 3.8.1.5; RXN-19740)
   enzyme: β-hexachlorocyclohexane dehalogenase [Sphingobium japonicum], encoded by linB (SIDU_17345); located in periplasm (sensu Gram-negative Bacteria)
- H2O + a 1-haloalkane => a primary alcohol + a halide anion + H+ (EC 3.8.1.5; HALOALKANE-DEHALOGENASE-RXN)
   enzyme: haloalkane dehalogenase [Xanthobacter autotrophicus], encoded by dhlA (P22643); inhibited by iodoacetamide, p-chloromercuribenzoate, N-ethylmaleimide, Hg2+
- an (S)-2-halocarboxylate + H2O => a (2R)-2-hydroxy fatty acid + a halide anion + H+ (EC 3.8.1.10, 3.8.1.2; 2-HALOACID-DEHALOGENASE-RXN)
   enzyme: haloacid dehalogenase, gene not recorded (protein DhlB)
   enzyme: S-2-haloacid dehalogenase [Burkholderia sp. WS], encoded by l-dex (Q59I43)
   enzyme: 2-haloacid dehalogenase (configuration-inverting) [Xanthobacter autotrophicus], encoded by dhlB
